RHOQ (ras homolog gene family, member Q)
Signalling relations curated in SPIKE. Organism: Homo sapiens.

Member of: Rho GTPases (family)
Downstream: RHOQ activates (+) PAK1 by physical interaction [Neudauer 1998, PMID 9799731]
Interacts with: COPB1 (IP) [PMID 16713569]; CDC42BPG (Y2H) [PMID 15194684, 17145710]; CDC42BPA (Y2H) [PMID 15194684, 17145710]